Text mining of the figure suggests these Homo sapiens genes: NAT10, ULK1, IRF3, NLRP3
Text mining of the figure suggests these Mus musculus genes: Nat10, Ulk1, Irf3, Nlrp3

Caption: The downregulation of NAT10 in neutrophils contribute to the progress of sepsis by exacerbating pyroptosis in neutrophils via promoting the ULK1-STING-NLRP3 axis. The decreased expression of NAT10 resulted in the decay of ULK1 transcripts and therefore the reduced expression of ULK1. As a regulator of STING phosphorylation, the loss of ULK1 enhanced the activation of STING-IRF3 signaling and subsequently the elevated pyroptosis-inducing NLRP3 inflammasome in neutrophils, which promotes the development of sepsis. Neutrophil-specific over-expression of NAT10 can restrain pyroptosis as well as septic lethality in mice by reversing the ULK1-STING-NLRP3 axis.
Paper: NAT10 regulates neutrophil pyroptosis in sepsis via acetylating ULK1 RNA and activating STING pathway. Hao Zhang, et al. Commun Biol. 2022;5:916. PMC9448771, F8
Pathway figure: Graphical abstract. NAT10 functions as a negative regulator of neutrophil pyroptosis and a protective factor in sepsis
